One subsystem of Curated model of A. baumannii ATCC 19606 (BioModels MODEL2406250008), a genome-scale metabolic model of Acinetobacter baumannii ATCC 19606 = CIP 70.34 = JCM 6841: 1 reaction and 1 gene.

reaction | equation | compartment | EC | gene rule | PMID
UDP-glucose:NAD+ 6-oxidoreductase | UDP-glucose + 2 NAD+ + H2O → UDP-glucuronate + 2 NADH + 2 H+ | cytoplasm | 1.1.1.22 | PROKKA_01041 | -

Subsystem: Pentose and glucuronate interconversions; rn00053 Ascorbate and aldarate metabolism; rn00500 Starch and sucrose metabolism; rn00520 Amino sugar and nucleotide sugar metabolism; rn01100 Metabolic pathways; rn01110 Biosynthesis of secondary metabolites